Organism: Homo sapiens
Source: CORUM
Purification: affinity chromatography technology; anti bait coimmunoprecipitation; cosedimentation through density gradient
Reference: PMID 14559996

Subunits (11):
- ACTL6A (actin like 6A): Actin-like protein 6A
- ARID1A (AT-rich interaction domain 1A): AT-rich interactive domain-containing protein 1A
- HDAC2 (histone deacetylase 2): Histone deacetylase 2
- PRMT5 (protein arginine methyltransferase 5): Protein arginine N-methyltransferase 5
- SIN3A (SIN3 transcription regulator family member A): Paired amphipathic helix protein Sin3a
- SMARCA4 (SWI/SNF related BAF chromatin remodeling complex subunit ATPase 4): Transcription activator BRG1
- SMARCB1 (SWI/SNF related BAF chromatin remodeling complex subunit B1): SWI/SNF-related matrix-associated actin-dependent regulator of chromatin subfamily B member 1
- SMARCC1 (SWI/SNF related BAF chromatin remodeling complex subunit C1): SWI/SNF complex subunit SMARCC1
- SMARCC2 (SWI/SNF related BAF chromatin remodeling complex subunit C2): SWI/SNF complex subunit SMARCC2
- SMARCD1 (SWI/SNF related BAF chromatin remodeling complex subunit D1): SWI/SNF-related matrix-associated actin-dependent regulator of chromatin subfamily D member 1
- SMARCE1 (SWI/SNF related BAF chromatin remodeling complex subunit E1): SWI/SNF-related matrix-associated actin-dependent regulator of chromatin subfamily E member 1

Complex: BRG1-SIN3A-HDAC containing SWI/SNF remodeling complex I
The authors provide evidence, that PRMT5, mSin3A/HDAC2, and the Brg1-based hSWI/SNF complex are involved in cad transcriptional repression.
Functions: DNA binding; nucleus; DNA topological change; regulation of DNA-templated transcription; protein deacetylation; protein methylation; chromosome organization; regulation of RNA biosynthetic process
